Curated chemical-gene interactions, Comparative Toxicogenomics Database
Organism: Equus caballus

Effects on cell and tissue processes:
- the compound results in decreased cell population proliferation, in Tendons, Cells, Cultured (PMID 15119847)

Compound: Enrofloxacin (MeSH D000077422)
